Pathway figure: Sphingolipid metabolism disorders on endothelial cells
Paper: Effects of sphingolipid metabolism disorders on endothelial cells. Yali Lai, et al. Lipids Health Dis. 2022;21:101. PMC9563846, F1

Caption: Sphingolipid metabolic pathway (black arrow represents anabolic pathway of Cer and blue arrow represents catabolic pathway of Cer)
